Receptor: NETO2
Organism: Homo sapiens
Protein name: Neuropilin and tolloid-like protein 2

Ligands in cell-cell communication lists:
- LRRC4 (Leucine-rich repeat-containing protein 4): listed by Cellinker (via LIANA), NicheNet v2
- NRG1 (Pro-neuregulin-1, membrane-bound isoform): listed by CellPhoneDB (via LIANA), LIANA consensus
- IL18R1 (Interleukin-18 receptor 1): listed by Cellinker (via LIANA)
- LILRA1 (Leukocyte immunoglobulin-like receptor subfamily A member 1): listed by Cellinker (via LIANA)
- LILRA3 (Leukocyte immunoglobulin-like receptor subfamily A member 3): listed by Cellinker (via LIANA)